1-O-hexadecyl-2-acetyl-sn-glycerol + tetradecanoyl-CoA = 1-O-hexadecyl-2-acetyl-3-tetradecanoyl-sn-glycerol + CoA
Rhea reaction RHEA:41027

Participants:
- 1-O-hexadecyl-2-acetyl-sn-glycerol [1-O-palmityl-2-acetyl-sn-glycerol]: CHEBI:75936; formula C21H42O4, charge 0; SMILES CCCCCCCCCCCCCCCCOC[C@H](CO)OC(C)=O
- tetradecanoyl-CoA [myristoyl-CoA(4−)]: CHEBI:57385; formula C35H58N7O17P3S, charge -4; SMILES CCCCCCCCCCCCCC(=O)SCCNC(=O)CCNC(=O)[C@H](O)C(C)(C)COP(=O)([O-])OP(=O)([O-])OC[C@H]1O[C@@H](n2cnc3c(N)ncnc32)[C@H](O)[C@@H]1OP(=O)([O-])[O-]
- 1-O-hexadecyl-2-acetyl-3-tetradecanoyl-sn-glycerol [1-palmityl-2-acetyl-3-myristoyl-sn-glycerol]: CHEBI:77678; formula C35H68O5, charge 0; SMILES CCCCCCCCCCCCCCCCOC[C@H](COC(=O)CCCCCCCCCCCCC)OC(C)=O
- CoA [coenzyme A(4−)]: CHEBI:57287; formula C21H32N7O16P3S, charge -4; SMILES CC(C)(COP(=O)([O-])OP(=O)([O-])OC[C@H]1O[C@@H](n2cnc3c(N)ncnc32)[C@H](O)[C@@H]1OP(=O)([O-])[O-])[C@@H](O)C(=O)NCCC(=O)NCCS
Reaction SMILES (left to right): CCCCCCCCCCCCCCCCOC[C@H](CO)OC(C)=O.CCCCCCCCCCCCCC(=O)SCCNC(=O)CCNC(=O)[C@H](O)C(C)(C)COP(=O)([O-])OP(=O)([O-])OC[C@H]1O[C@@H](N2C=NC3=C2N=CN=C3N)[C@H](O)[C@@H]1OP(=O)([O-])[O-]>>CCCCCCCCCCCCCCCCOC[C@H](COC(=O)CCCCCCCCCCCCC)OC(C)=O.CC(C)(COP(=O)([O-])OP(=O)([O-])OC[C@H]1O[C@@H](N2C=NC3=C2N=CN=C3N)[C@H](O)[C@@H]1OP(=O)([O-])[O-])[C@@H](O)C(=O)NCCC(=O)NCCS
Status: approved, chemically balanced.

Literature: PMID:3422635
